Reaction: (S)-1-pyrroline-5-carboxylate (MNXM1105060) [side 1] + Plastoquinol (MNXM145595) [side 2] = L-proline (MNXM114) [side 1] + Plastoquinone (MNXM145596) [side 2]
Not balanced or not checked. Transport between compartments.

The same reaction in each source database:
- BiGG: 1-Pyrroline-5-carboxylate [cytosol] + H+ [cytosol] + Plastoquinol [y] = L-Proline [cytosol] + Plastoquinone [y]
- BiGG: 1-Pyrroline-5-carboxylate [cytosol] + H+ [cytosol] + Plastoquinol [u] = L-Proline [cytosol] + Plastoquinone [u]

Names: Proline dehydrogenase (cytosol;plastoquinone-9); Proline dehydrogenase (thylakoid;plastoquinone-9)

Source identifiers: BiGG PROD5p, BiGG PROD5u
MetaNetX MNXR162334
